Curated chemical-gene interactions, Comparative Toxicogenomics Database
Organism: Mus musculus

Interactions in context:
- the compound inhibits the reaction [Glucose results in increased cleavage of CASP12 protein] (PMID 30076216)
- the compound inhibits the reaction [Glucose results in increased cleavage of CASP3 protein] (PMID 30076216)
- the compound inhibits the reaction [Glucose results in increased expression of DDIT3 protein] (PMID 30076216)
- the compound inhibits the reaction [Glucose results in increased expression of HSPA5 protein] (PMID 30076216)

Effects on cell and tissue processes:
- the compound inhibits the reaction [Glucose results in increased cell death], in Neurons, Cell Line, Tumor (PMID 30076216)

Compound: waixenicin A (MeSH C568854)
